Ligand: CR6086
Type: synthetic organic

Targets:
1. EP4 receptor [Ptger4] (antagonist; pKd 8.7; rat; PMID 29490676)
2. EP4 receptor [Ptger4] (antagonist; pKd 8.7; mouse; PMID 29490676)
3. EP4 receptor [PTGER4] (antagonist; pKd 9.3; human; PMID 29490676)
4. EP4 receptor [PTGER4] (antagonist; pKi 7.8; human; PMID 29490676)